Ortholog: aminoglycoside 3-N-acetyltransferase II
KEGG ortholog K19275
Symbol: aac3-II
EC: 2.3.1.81
